Candidate Homo sapiens genes, from OCR of the figure and alias matching: APC, CD28, PTEN, IL2

Caption: PD-1 signaling dephosphorylates proximal signaling molecules and augments PTEN expression, inhibiting PI3K and AKT activation. The consequences include decreased T cell proliferation, cytokine production and cell survival. PD-1 inhibition can be overcome by strong TCR signaling, CD28 signaling or IL-2 signaling (not shown). SHP2, protein tyrosine phosphatase; PI3K, phosphatidylinositol 3-kinase; PTEN, phosphatase and tensin homolog; AKT, serine/threonine protein kinase; PIP3, Phosphatidylinositol (3,4,5)-triphosphate.
Paper: Role of the PD-1 Pathway in the Immune Response. Leonardo V. Riella, et al. Am J Transplant. ;12(10):2575-2587. PMC3784243, Figure 1
Pathway figure: Role of the PD-1 Pathway in the Immune Response
